Causal activity model. Organism: Homo sapiens.

1. protein-lysine-acetyltransferase activity, enabled by KAT2B [PMID 23001180]
   input: MAPRE1 [PMID 23001180]
   part of: positive regulation of attachment of mitotic spindle microtubules to kinetochore [PMID 23001180]
   directly negatively regulates (-) step 2 (MAPRE1 microtubule plus-end binding) [PMID 23001180]
2. microtubule plus-end binding, enabled by MAPRE1 [PMID 23001180]
   occurs in: microtubule [PMID 23001180]
   part of: attachment of mitotic spindle microtubules to kinetochore [PMID 23001180]

Gene products: KAT2B, MAPRE1

Model: Acetylation of MAPRE1/EB1 by PCAF (Human)